EC 3.1.3.B8: mannosylglucosyl-3-phosphoglycerate phosphatase (BRENDA)
MetaCyc pathways: mannosylglucosylglycerate biosynthesis I

Protein in Rhodopirellula baltica: RB12347 (Q7UIS7) [Cunha 2013]
Substrates and products in Rhodopirellula baltica: 2-O-[2-O-(alpha-D-mannopyranosyl)-alpha-D-glucopyranosyl]-3-phospho-D-glycerate + H2O -> 2-O-[2-O-(alpha-D-mannopranosyl)-alpha-D-glucopyranosyl]-D-glycerate + phosphate [Cunha 2013]; 2-O-[2-O-(alpha-D-mannopyrarosyl)-alpha-D-glucopyranosyl]-3-phospho-D-glycerate + H2O -> 2-O-[2-O-(alpha-D-mannopyrarosyl)-alpha-D-glucopyranosyl]-D-glycerate + phosphate [Cunha 2013]; enzyme is non-specific for the mannosyl-donor, using GDP-mannose, UDP-mannose and ADP-mannose as substrates with decreasing affinity. From the tested substrates only 2-(O-alpha-D-glucopyranosyl)-3-phospho-D-glycerate is used as mannosyl-acceptor. The enzyme is a configuration retaining sugar transferase [Cunha 2013]
Metals and ions in Rhodopirellula baltica: Co2+ (strictly dependent on divalent cations in decreasing order of efficiency: Mg2+, Ni2+, Co2+) [Cunha 2013]; Mg2+ (highest activity with 10 mM Mg2+) [Cunha 2013]; Mg2+ (strictly dependent on divalent cations in decreasing order of efficiency: Mg2+, Ni2+, Co2+. Maximum activity in presence of 10 mM Mg2+) [Cunha 2013]; Ni2+ [Cunha 2013]; Ni2+ (strictly dependent on divalent cations in decreasing order of efficiency: Mg2+, Ni2+, Co2+) [Cunha 2013]
Inhibitors (-) in Rhodopirellula baltica: EDTA (2 mM, no residual activity) [Cunha 2013]
KM in Rhodopirellula baltica: 0.22 mM for 2-O-[2-O-(alpha-D-mannopyranosyl)-alpha-D-glucopyranosyl]-3-phospho-D-glycerate (pH 7.5, 25°C) [Cunha 2013]; 0.22 mM for 2-O-[2-O-(alpha-D-mannopyrarosyl)-alpha-D-glucopyranosyl]-3-phospho-D-glycerate (pH 7, 25°C) [Cunha 2013]; 6.16 mM for 2-O-[2-O-(alpha-D-mannopyranosyl)-alpha-D-glucopyranosyl]-3-phospho-D-glycerate (pH 7.5, 40°C) [Cunha 2013]; 6.16 mM for 2-O-[2-O-(alpha-D-mannopyrarosyl)-alpha-D-glucopyranosyl]-3-phospho-D-glycerate (pH 7, 40°C) [Cunha 2013]
Specific activity in Rhodopirellula baltica: 0.013 µmol/min/mg (pH 7.5, 25°C) [Cunha 2013]
Subunits in Rhodopirellula baltica: x * 35900, calculated [Cunha 2013]
Molecular weight in Rhodopirellula baltica: 35900 Da (x * 35900, calculated) [Cunha 2013]; 36000 Da (SDS-PAGE) [Cunha 2013]
pH optimum in Rhodopirellula baltica: 6 [Cunha 2013]
pH range in Rhodopirellula baltica: 4-9 [Cunha 2013]
Temperature optimum in Rhodopirellula baltica: 40 °C [Cunha 2013]
Temperature range in Rhodopirellula baltica: 15 °C (no activity below 15°C) [Cunha 2013]; 25 °C (28% of maximum activity) [Cunha 2013]; 90 °C (18% of maximum activity) [Cunha 2013]
pI in Rhodopirellula baltica: 5.7 (calculated) [Cunha 2013]
Thermal stability in Rhodopirellula baltica: 25 °C (half-live: 9.6 hours) [Cunha 2013]; 25 °C (half-life 9.6 h) [Cunha 2013]; 40 °C (half-live: 5.3 hours) [Cunha 2013]; 40 °C (half-life 5.3 h) [Cunha 2013]; 60 °C (28% activity retained) [Cunha 2013]
Cloning in Rhodopirellula baltica: expressed in Escherichia coli [Cunha 2013]; expression in Escherichia coli [Cunha 2013]
Names used in Rhodopirellula baltica: MggB [Cunha 2013]; MGPG phosphatase [Cunha 2013]; RB12347 [Cunha 2013]

Protein in Petrotoga mobilis: studied in [Fernandes 2010]
Natural substrates and products in Petrotoga mobilis: 2-O-[2-O-(alpha-D-mannopyranosyl)-alpha-D-glucopyranosyl]-3-phospho-D-glycerate + H2O -> 2-O-[2-O-(alpha-D-mannopranosyl)-alpha-D-glucopyranosyl]-D-glycerate + phosphate (the enzyme is involved in the phosphorylating pathway for synthesis of the solute mannosylglucosylglycerate. In Petrotoga mobilis two alternative pathways for the synthesis of the rare solute mannosylglucosylglycerate are proposed. The first one is a a phosphorylating pathway (with a phosphorylated intermediate) from 3-phosphoglycerate and UDP-glucose to the final solute. The second nonphosphorylating pathway (no phosphorylated intermediates) could represent an alternative route for the synthesis of mannosylglucosylglycerate in Petrotoga mobilis that could lead to the direct conversion of glucosylglycerate and GDP-mannose to mannosylglucosylglycerate. Pathway multiplicity likely reflects a crucial role for mannosylglucosylglycerate in the physiology of Petrotoga mobilis mobilis during stress adaptation) [Fernandes 2010]
Substrates and products in Petrotoga mobilis: 2-O-(alpha-D-glucopyranosyl)-3-phospho-D-glycerate + H2O -> ? [Fernandes 2010]; 2-O-alpha-D-mannopyranosyl-3-phosphoglycerate + H2O -> ? [Fernandes 2010]; 2-O-[2-O-(alpha-D-mannopyranosyl)-alpha-D-glucopyranosyl]-3-phospho-D-glycerate + H2O -> 2-O-[2-O-(alpha-D-mannopranosyl)-alpha-D-glucopyranosyl]-D-glycerate + phosphate [Fernandes 2010]; UDP-glucose, ADP-glucose, GDP-mannose, ADP, GDP and UDP are dephosphorylated be the partially purified enzyme [Fernandes 2010]
Metals and ions in Petrotoga mobilis: Ca2+ (divalent cations are not required for activity, but Mn2+, Mg2+, and Ca2+ (each 20 mM) leads to an increase in the activity by 100, 52, and 47%, respectively) [Fernandes 2010]; Mg2+ (divalent cations are not required for activity, but Mn2+, Mg2+, and Ca2+ (each 20 mM) leads to an increase in the activity by 100, 52, and 47%, respectively) [Fernandes 2010]; Mn2+ (divalent cations are not required for activity, but Mn2+, Mg2+, and Ca2+ (each 20 mM) leads to an increase in the activity by 100, 52, and 47%, respectively) [Fernandes 2010]; NaCl and KCl concentrations between 50 and 300 mM had no effect on the enzyme activity [Fernandes 2010]
Inhibitors (-) in Petrotoga mobilis: EDTA (addition of 20 mM EDTA leads to a residual activity of 14% in the presence of 20 mM Mn2+) [Fernandes 2010]
KM in Petrotoga mobilis: 0.5 mM for 2-O-[2-O-(alpha-D-mannopyranosyl)-alpha-D-glucopyranosyl]-3-phospho-D-glycerate (60°C, pH 7.0, partially purified enzyme) [Fernandes 2010]; 2.6 mM for 2-O-(alpha-D-glucopyranosyl)-3-phospho-D-glycerate (60°C, pH 7.0, partially purified enzyme) [Fernandes 2010]; 2.8 mM for 2-O-alpha-D-mannopyranosyl-3-phosphoglycerate (60°C, pH 7.0, partially purified enzyme) [Fernandes 2010]
Specific activity in Petrotoga mobilis: 0.3 µmol/min/mg (60°C, pH 7.0, partially purified enzyme, substrate: mannosyl-3-phosphoglycerate) [Fernandes 2010]; 0.5 µmol/min/mg (60°C, pH 7.0, partially purified enzyme, substrate: 2-O-(alpha-D-glucopyranosyl)-3-phospho-D-glycerate) [Fernandes 2010]; 0.6 µmol/min/mg (60°C, pH 7.0, partially purified enzyme, substrate: 2-(2-O-(alpha-D-mannopyranosyl)-alpha-D-glucopyranosyl)-3-phospho-D-glycerate) [Fernandes 2010]
pH optimum in Petrotoga mobilis: 6.5-7.5 [Fernandes 2010]
pH range in Petrotoga mobilis: 6-8 (pH 6.0: about 50% of maximal activity, pH 8.0: about 70% of maximal activity) [Fernandes 2010]
Temperature optimum in Petrotoga mobilis: 80 °C [Fernandes 2010]
Temperature range in Petrotoga mobilis: 55-90 °C (55°C: about 40% of maximal activity, 90°C: about 60% of maximal activity) [Fernandes 2010]
Thermal stability in Petrotoga mobilis: 60 °C (half-life: 120 h) [Fernandes 2010]; 70 °C (half-life: 2.8 h) [Fernandes 2010]
Cloning in Petrotoga mobilis: expression in Escherichia coli [Fernandes 2010]
Purification in Petrotoga mobilis: MggB could be only partially purified, because it completely loses activity after hydrophobic interaction chromatography or size-exclusion chromatography [Fernandes 2010]
Names used in Petrotoga mobilis: MggB [Fernandes 2010]; MGPG phosphatase [Fernandes 2010]

Protein in Rhodopirellula baltica DSM 10527: RB12347 (Q7UIS7) [Cunha 2013]
Substrates and products in Rhodopirellula baltica DSM 10527: 2-O-[2-O-(alpha-D-mannopyranosyl)-alpha-D-glucopyranosyl]-3-phospho-D-glycerate + H2O -> 2-O-[2-O-(alpha-D-mannopranosyl)-alpha-D-glucopyranosyl]-D-glycerate + phosphate [Cunha 2013]; enzyme is non-specific for the mannosyl-donor, using GDP-mannose, UDP-mannose and ADP-mannose as substrates with decreasing affinity. From the tested substrates only 2-(O-alpha-D-glucopyranosyl)-3-phospho-D-glycerate is used as mannosyl-acceptor. The enzyme is a configuration retaining sugar transferase [Cunha 2013]

References:
[Fernandes 2010] Fernandes, C.; Mendes, V.; Costa, J.; Empadinhas, N.; Jorge, C.; Lamosa, P.; Santos, H.; da Costa, M.S. Two alternative pathways for the synthesis of the rare compatible solute mannosylglucosylglycerate in Petrotoga mobilis (2010), J. Bacteriol., 192, 1624-1633.
[Cunha 2013] Cunha, S.; dAvo, A.F.; Mingote, A.; Lamosa, P.; da Costa, M.S.; Costa, J. Mannosylglucosylglycerate biosynthesis in the deep-branching phylum Planctomycetes: characterization of the uncommon enzymes from Rhodopirellula baltica (2013), Sci. Rep., 3, 2378.